GINsim logical model, repository saran-pankaew/autophagy: Atg_stress_v10 (part 2 of 2)

- Cytochrome C: symbol Cyt_C; levels 0-1. MOMP [1,max] ; positive "Apoptosis Regulation at the Mitochondrial Outer Membrane" PMID : 24453042
- Caspase 9/APAF1 complexe: symbol Caspase9_APAF1_C; levels 0-1. Cyt_C [1,max] ; positive "Caspases: a molecular switch node in the crosstalk between autophagy and apoptosis." PMID : 25285039
- Caspase3/6/7 complexe: symbol Caspase_3_6_7_C; levels 0-1. Caspase9_APAF1_C [1,max] ; positive "Caspases: a molecular switch node in the crosstalk between autophagy and apoptosis." PMID : 25285039
- BIM: symbol BCL2L11; levels 0-1. BCL2L11  JNK [1,max] ; negative Fact : Phopshorilation by JNK prevent the interaction of BIM with BCN1 "Self-consumption: the interplay of autophagy and apoptosis" PMID : 24401948  NFkappaB [1,max] ; negative Fact : downregulation of transcription by NFkappaB "Regulation of autophagy by stress-responsive transcription factors" PMID : 23726895  "The impact of the endoplasmic reticulum protein-folding environment on cancer development" PMID: 25145482 "Mechanisms of ER Stress-Mediated Mitochondrial Membrane Permeabilization" PMID: 20169117
- JNK: symbol MAPK8; levels 0-1. PKD [1,max] ; positive Fact : PKD phosphorilate JNK, activating its pathways. Organism : HEK293 Confidence : 8/10 "DAP kinase regulates JNK signaling by binding and activating protein kinase D under oxidative stress" PMID : 17703233  SQSTM1 [1,max] ; negative Fact : SQSTM1 interact and inhibit MAPK8 (JNK) through its PB1 domain "p62: a versatile multitasker takes on cancer" PMID : 22424619  JIP [1,max] ; positive Kinesin-1 [1,max] ; positive Fact : JIP and Kinesin-1 are activated when Tubulin is hyperacetilated during starvation, allowing them to activated JNK, notably its activity of direupti
- 14-3-3: symbol YWHAB; levels 0-1
- PINK1: levels 0-1. PINK1   MOMP [1,max] ; positive Fact : Dissipation of the ΔΨm caused by MOMP leads to the accumulation of PINK1 (wich is not degraded anymore) on the mytochondry membrane. "Self-consumption: the interplay of autophagy and apoptosis" PMID : 24401948
- PARKIN: symbol PARK2; levels 0-1. PARK2   PINK1 [1,max] ; positive Fact : PARKIN is recruited and phosphorilated by PINK1 "Self-consumption: the interplay of autophagy and apoptosis" PMID : 24401948
- Caspase 8: symbol CASP8; levels 0-1. CASP8   TNF_R_or_DR [1,max] ; positive FLIP [1,max] ; negative Fact : CASP8 is activated be TNF receptors or Death receptors. This activation is competitively inhibited by FLIP activation. "Self-consumption: the interplay of autophagy and apoptosis" PMID : 24401948 "Caspases: a molecular switch node in the crosstalk between autophagy and apoptosis." PMID : 25285039
- DAPK: symbol DAPK1; levels 0-1. DAPK1  ERK [1,max] ; positive Fact : Phosphorilation of DAPK at Ser 735 by ERK increase its catalitic activity. "The Beclin 1 network regulates autophagy and apoptosis" PMID : 21311563  TP53_nuc [1,max] ; positive Fact : Transcription activation of DAPK1 by TP53 "Regulation of autophagy by stress-responsive transcription factors" PMID : 23726895  Ca_cyto [1,max] ; positive Fact : cytosolic calcium can activate DAPK1 "Calcium homeostasis and ER stress in control of autophagy in cancer cells" PMID: 25821797
- ERK_cytosolique: symbol MAP3K; levels 0-1. MAP3K  MAP2K1 [1,max] ; positive Fact : Post-translationnal activation "A Non-canonical MEK_ERK Signaling Pathway Regulates Autophagy via Regulating Beclin 1" PMID : 19520853
- PKD: symbol PRKD1; levels 0-1. PRKD1    DAPK [1,max] ; positive Fact : DAPK phosphorilate PKD, wich increase its kinase activity toward JNK Organism : HEK293 Confidence : 8/10 "DAP kinase regulates JNK signaling by binding and activating protein kinase D under oxidative stress" PMID : 17703233
- MEK: symbol MAP2K1; levels 0-1. PRKA [1,max] ; positive Fact : MAP2K1 (MEK) is a downstream target of PRKA under starvation condition "A Non-canonical MEK_ERK Signaling Pathway Regulates Autophagy via Regulating Beclin 1" PMID : 19520853  RAF [1,max] ; positive Fact : This is a canonical pathway of MAP2K activation. "RAS Interaction with PI3K: More Than Just Another Effector Pathway" PMID : 21779497
- Lysosome production: symbol Lysosome_prod; levels 0-1. TFEB [1,max] ; positive Fact : TFEB activate the transcription of various genes implicated in the production of lysosomes "A Non-canonical MEK_ERK Signaling Pathway Regulates Autophagy via Regulating Beclin 1" PMID : 19520853
- BCL2: levels 0-1. Keap1 [1,max] ; negative Fact : Keap1 et Bcl-2 coprécipite (vice versa). Interaction avec le domaine BH2 de Bcl-2. Cela entraine l'ubiquitination et la degradation de Bcl-2. Correlation inverse entre l'expression proteique de Keap1 et Bcl-2. Anti-oxidant TBHQ disrupt this interaction. Personnal comment : Strong methodology Confidence : 9/10 "INrf2 (Keap1) targets Bcl-2 degradation and controls cellular apoptosis" PMID : 20865015   MAPK8 [1,max] ; negative Fact : MAPK8 (JNK) both prevent the interaction of BCL2 with BECN1 and prevent its antiapoptotic action "Self-consumption: the interplay of
- H2O2: levels 0-1. "The IP3 receptor–mitochondria connection in apoptosis and autophagy" PMID: 21146562
- MTOR_C2: levels 0-1. TSC2 [1,max] ; positive "The PTEN–PI3K pathway of feedbacks and cross-talks" PMID : 18794886
- BID: levels 0-1. CASP8 [1,max] ; positive Fact : BID is cleaved by caspase 8, and its cleaved form can activate MOMP through BAX and BAK. "Fractional killing arises from cell‐to‐cell variability in overcoming a caspase activity threshold" PMID: 25953765
- FLIP: levels 0-1. [CORRECTED 2026-09: FLIP now downstream of NFkappaB, not TNF_R_or_DR directly - FLIP/CFLAR is an NF-kB target gene induced after receptor engagement (Micheau & Tschopp 2003; Kreuz 2001), not simultaneous with it.]   "Caspases: a molecular switch node in the crosstalk between autophagy and apoptosis." PMID : 25285039
- RAS: levels 0-1. SOS [1,max] ; positive Fact : RAS is activated by SOS, following RTKs activation. "RAS Interaction with PI3K: More Than Just Another Effector Pathway" PMID : 21779497
- RAF: levels 0-1. RAS [1,max] ; positive Fact : Activated RAS activates RAF "RAS Interaction with PI3K: More Than Just Another Effector Pathway" PMID : 21779497
- SOS: levels 0-1. GRB2 [1,max] ; positive Fact : when GRB2 is bound to RTK, it activates SOS. "RAS Interaction with PI3K: More Than Just Another Effector Pathway" PMID : 21779497
- GRB2: levels 0-1. RTK [1,max] ; positive Fact : Ligand bound RTK bind GRB2 "RAS Interaction with PI3K: More Than Just Another Effector Pathway" PMID : 21779497
- GAB: levels 0-1. GRB2 [1,max] ; positive Fact : When GRB2 is bound to RTK, it can bind GAB. "RAS Interaction with PI3K: More Than Just Another Effector Pathway" PMID : 21779497
- EGFR: levels 0-1. Growth_factor [1,max] ; positive Fact: Receptor Tyrosine Kinases are activated by binding of growth factors "RAS Interaction with PI3K: More Than Just Another Effector Pathway" PMID : 21779497
- Insuline: levels 0-1; fixed
- JIP: levels 0-1. Tubulin [1,max] ; positive Fact : Tubulin hyperacitaltion is required for the activity of JIP toward JNK "Starvation-induced Hyperacetylation of Tubulin Is Required for the Stimulation of Autophagy by Nutrient Deprivation" PMID: 20484055
- Kinesin_1: levels 0-1. Tubulin [1,max] ; positive Fact : Tubulin acetilation is required for kinesin-1 to bind MAPK8 and activate it. "Starvation-induced Hyperacetylation of Tubulin Is Required for the Stimulation of Autophagy by Nutrient Deprivation" PMID: 20484055
- Tubulin: levels 0-1. AA_Starvation [1,max] ; positive Fact : During starvation, Tubulin is hyperacetylated, changing its conformation and modulating its protein environement. "Starvation-induced Hyperacetylation of Tubulin Is Required for the Stimulation of Autophagy by Nutrient Deprivation" PMID: 20484055
- WIPI-1: symbol WIPI_1; levels 0-1. PI3P [1,max] ; positive Fact : WIPI-1 bind to PI3P produced by PIK3C3 and participate in autophagosome formation. "Calcium-permeable ion channels in control of autophagy and cancer." PMID: 24106480
- SP1: levels 0-1. mRNA_SP1 [1,max] ; positive "Sp1 is involved in H2O2-induced PUMA gene expression and apoptosis in colorectal cancer cells" PMID: 18811981 "Sp1 and p73 activate PUMA following serum starvation" PMID: 18579560
- mRNA_BBC3: levels 0-1. SP1 [1,max] ; positive Fact : SP1 and BBC3 seems to mediate apoptosis when ROS levels are high. SP1 is a transcription factor of BBC3. MRNA_BBC3 increase when H2O2 level is high, and silencing of SP1 suppress this effect. "Sp1 is involved in H2O2-induced PUMA gene expression and apoptosis in colorectal cancer cells" PMID: 18811981 "Sp1 and p73 activate PUMA following serum starvation" PMID: 18579560
- ER_stress: levels 0-1. Glucose_starv [1,max] ; positive O_stress [1,max] ; positive  AA_Starvation [1,max] ; positive Fact : During AA starv, UPR is triggered "ATF4-dependent transcription mediates signaling of amino acid limitation." PMID: 19800252
- Glucose_starvation: symbol Glucose_starv; levels 0-1; fixed
- Ca_cyto: levels 0-1. ER_stress [1,max] ; positive Fact : During ER_stress, Calcium is released in the cytosole, wich activate CAMKKB and DAPK1 "Calcium homeostasis and ER stress in control of autophagy in cancer cells" PMID: 25821797
- CAMKKB: levels 0-1. Ca_cyto [1,max] ; positive Fact : cytosolic Calcium can activate CAMMKB, wich activates PRKA "Calcium homeostasis and ER stress in control of autophagy in cancer cells" PMID: 25821797
- IRE1: levels 0-1. ER_stress [1,max] ; positive Fact : IRE1 is activated by ER_stress "Calcium homeostasis and ER stress in control of autophagy in cancer cells" PMID: 25821797
- IP3R: levels 0-1. ER_stress [1,max] ; positive Fact : During ER-stre, IP3R is placed in front of VDAC mitochondrial channels, hence they transfer Calcium to the mitochondria. They also release some calcium in the cytoplasm. "The IP3 receptor–mitochondria connection in apoptosis and autophagy" PMID: 21146562
- IP3R in phase with VDAC: symbol IP3R_VDAC; levels 0-1. IP3R [1,max] ; positive Fact : when the VDAC and IP3R at in front of each other and IP3R is activated, Ca is transfered to the mitochondria "The IP3 receptor–mitochondria connection in apoptosis and autophagy" PMID: 21146562
- Mitochondrial_overcharge: symbol Mito_overcharge; levels 0-1. IP3R_VDAC [1,max] ; positive Fact : Transfer of Ca in the mitochondria through IP3R and VDAC overactivate mitochondria, thus gradually damaging it and producing ROS. "The IP3 receptor–mitochondria connection in apoptosis and autophagy" PMID: 21146562
- mRNA_CHOP: levels 0-1. ATF4 [1,max] ; positive Fact : CHOP transcription is increased during ER stress, because of ATF4 transcription factor. "The impact of the endoplasmic reticulum protein-folding environment on cancer development" PMID: 25145482 "Mechanisms of ER Stress-Mediated Mitochondrial Membrane Permeabilization" PMID: 20169117
- CHOP: levels 0-1. mRNA_CHOP [1,max] ; positive Fact : when chop is activated, it can induce the transcription of BCL2L11 "Mechanisms of ER Stress-Mediated Mitochondrial Membrane Permeabilization" PMID: 20169117 "The impact of the endoplasmic reticulum protein-folding environment on cancer development" PMID: 25145482
- mRNA_BCL2: levels 0-1
- mRNA_BCL2L11: levels 0-1. "Mechanisms of ER Stress-Mediated Mitochondrial Membrane Permeabilization" PMID: 20169117 "The impact of the endoplasmic reticulum protein-folding environment on cancer development" PMID: 25145482
- CHOP_sustained: levels 0-1. CHOP [1,max] ; positive Fact: during prolonged ER stress, it seems that the sustained activity of CHOP allow BCL2L11 to escpae from its inhibition (notably MAPK8) "Mechanisms of ER Stress-Mediated Mitochondrial Membrane Permeabilization" PMID: 20169117 "The impact of the endoplasmic reticulum protein-folding environment on cancer development" PMID: 25145482
- ROMO1: levels 0-1
- mRNA_ROMO1: levels 0-1
- mRNA_ATF4: levels 0-1. EIF2AK3 [1,max] ; positive Fact : During UPR, ATF4 expression is induced by PERK (and also by GCN2). "ATF4-dependent transcription mediates signaling of amino acid limitation." PMID: 19800252
- ATF4: levels 0-1
- mRNA_SP1: levels 0-1. H2O2 [1,max] ; positive Fact : SP1 mRNA level increase when H202 levels are high. "Sp1 is involved in H2O2-induced PUMA gene expression and apoptosis in colorectal cancer cells" PMID: 18811981 "Sp1 and p73 activate PUMA following serum starvation" PMID: 18579560
- SP1_sustained: levels 0-1
- DNA_damage: levels 0-1; fixed
- CDKN2A: levels 0-1
- p21_sustained: levels 0-1
- Senescence: levels 0-1
- Autophagy: levels 0-1
- SQSTM1: levels 0-1
- Autophagy_sustained: levels 0-1

Logical rules
- Apoptosis: level 1 if Caspase_3_6_7_C; otherwise 0
   inputs: Caspase3/6/7 complexe (activates)
- Proliferation: level 1 if EIF4E and Cell_cycle; otherwise 0
   inputs: Cell_cycle (activates), eIF4E (activates)
- Nrf2: level 1 if not KEAP1 and not GSK3A and EIF2AK3; otherwise 0
   inputs: Keap1 (inhibits), PERK (activates), GSK-3 (inhibits)
- Keap1: level 1 if not SQSTM1; otherwise 0
   inputs: SQSTM1 (inhibits), O_stress (inhibits), H2O2 (inhibits), p21_CDKN1A_waf1 (inhibits)
- GSK-3: level 1 if not AKT1 and not RPS6KB1; otherwise 0
   inputs: S6K (inhibits), Akt (inhibits)
- Nqo1: level 1 if NFE2L2; otherwise 0
   inputs: Nrf2 (activates)
- LKB1: level 1 if ATM; otherwise 0
   inputs: ATM (activates)
- ATM: level 1 if O_stress; level 1 if O_stress or DNA_damage; otherwise 0
   inputs: DNA_damage (activates), O_stress (activates)
- Ulk_Complexe: level 1 if ATG13 and ULK1 and RB1CC1 and TRAF6; otherwise 0
   inputs: Ulk1 (activates), FIP200 (activates), TRAF6 (activates), Atg13 (activates)
- p21_CDKN1A_waf1: level 1 if TP53_nuc; otherwise 0
   inputs: p53_nuclear (activates)
- p53_nuclear: level 1 if NQO1 and not MDM2 and not FOXO; otherwise 0
   inputs: Nqo1 (activates), Mdm2 (inhibits), FOXO (inhibits)
- FOXO: level 1 if O_stress and (not AKT1 or MAPK8); otherwise 0
   inputs: O_stress (activates), Akt (inhibits), JNK (inhibits)
- mTor_C1: level 1 if RPTOR and RHEB and not FKBP8; otherwise 0
   inputs: Raptor (activates), FKBP38 (inhibits), Rheb (activates)
- Atg13: level 1 if not MTOR; otherwise 0
   inputs: mTor_C1 (inhibits)
- FIP200: level 1 if not TP53_cyto; otherwise 0
   inputs: p53_cyto (inhibits)
- p53_cyto: level 1 if NQO1 and not MDM2 and FOXO and not AA_Starvation; otherwise 0
   inputs: Nqo1 (activates), AA_Starvation (inhibits), Mdm2 (inhibits), FOXO (activates)
- Ulk1: level 1 if PRKA and not MTOR; otherwise 0
   inputs: mTor_C1 (inhibits), AMPK (activates)
- AMPK: level 1 if (STK11 or CAMKKB or AA_Starvation or not Growth_factor) and not ULK1; otherwise 0
   inputs: LKB1 (activates), Ulk1 (inhibits), CAMKKB (activates), AA_Starvation (activates), Growth_factor (inhibits)
- PERK: level 1 if ER_stress; otherwise 0
   inputs: ER_stress (activates)
- Raptor: level 1 if not PRKA and RRAGA; otherwise 0
   inputs: AMPK (inhibits), RagA_and_B (activates)
- TSC2_C: level 1 if PRKA and not AKT1; otherwise 0
   inputs: AMPK (activates), Akt (inhibits)
- AMBRA1: level 1 if ULK1 and not MTOR and not Caspase_3_6_7_C; otherwise 0
   inputs: Ulk1 (activates), mTor_C1 (inhibits), Caspase3/6/7 complexe (inhibits)
- Mdm2: level 1 if (NFE2L2 or AKT1) and not ATM; otherwise 0
   inputs: Nrf2 (activates), Akt (activates), ATM (inhibits)
- Bcl2_BECN1_complexe: level 1 if not MAP3K and not MAPK8 and not DAPK1 and BECN1 and BCL2 and not BBC3; otherwise 0
   inputs: Puma (inhibits), Beclin1 (activates), ERK_cytosolique (inhibits), BCL2 (activates), DAPK (inhibits), JNK (inhibits)
- Beclin1: level 1 if not BCL2_BECN1_C and Ulk_C and AMBRA1 and TRAF6 and not BCL2L11 and not Caspase_3_6_7_C and not YWHAB; otherwise 0
   inputs: BIM (inhibits), AMBRA1 (activates), Bcl2_BECN1_complexe (inhibits), Caspase3/6/7 complexe (inhibits), Ulk_Complexe (activates), 14-3-3 (inhibits), TRAF6 (activates)
- Akt: level 1 if (PIK3CA and not PPP2R) or (MTOR_C2 and PIK3CA); otherwise 0
   inputs: PP2A (inhibits), PI3K_C1 (activates), MTOR_C2 (activates)
- PI3K_C1: level 1 if not PTEN and not IKBKB and (EGFR or GAB or RAS or PDGFRA or IRS1); otherwise 0
   inputs: PTEN (inhibits), IRS1 (activates), GAB (activates), IKBKB (inhibits), EGFR (activates), PDGFRA_and_B (activates), RAS (activates)
- RagA_and_B: level 1 if not AA_Starvation or Autop_digestion; otherwise 0
   inputs: AA_Starvation (inhibits), Autop_digestion (activates)
- Atg14L: level 1 if BECN1; otherwise 0
   inputs: Beclin1 (activates)
- VPS34: level 1 if BECN1 and (ATG14 or UVRAG); otherwise 0
   inputs: Beclin1 (activates), Atg14L (activates), UVRAG_Free (activates)
- Rab7: level 1 if UVRAG and MON1A; otherwise 0
   inputs: UVRAG_Free (activates), Mon1_Ccz1_C (activates)
- UVRAG_Free: level 1 if BECN1; otherwise 0
   inputs: Beclin1 (activates)
- PI3P: level 1 if PIK3C3; otherwise 0
   inputs: VPS34 (activates)
- LC3-II: level 1 if ATG3; otherwise 0
   inputs: Atg3 (activates)
- Atg3: level 1 if Atg16L_Atg5_Atg12; otherwise 0
   inputs: Atg16L_Atg5_Atg12 (activates)
- S6K: level 1 if MTOR; otherwise 0
   inputs: mTor_C1 (activates)
- IRS1: level 1 if not RPS6KB1 and Insuline; otherwise 0
   inputs: S6K (inhibits), Insuline (activates)
- PTEN: level 1 if ROCK and not NEDD4; otherwise 0
   inputs: NEDD4-1 (inhibits), ROCK (activates)
- Autophago_synthesis: level 1 if MAP1LC3A_II and WIPI_1; otherwise 0
   inputs: LC3-II (activates), WIPI-1 (activates)
- Autophagosome_maturation: level 1 if RAB7A and Atphgo_form; otherwise 0
   inputs: Autophago_synthesis (activates), Rab7 (activates)
- Rheb: level 1 if not TSC2; otherwise 0
   inputs: TSC2_C (inhibits)
- FKBP38: level 1 if not RHEB; otherwise 0
   inputs: Rheb (inhibits)
- PP2A: level 1 if FOXO; otherwise 0
   inputs: FOXO (activates)
- PDGFRA_and_B: level 1 if not MTOR; otherwise 0
   inputs: mTor_C1 (inhibits)
- eIF4E: level 1 if not EIF4EBP1; otherwise 0
   inputs: 4E-BP1 (inhibits)
- RhoA: level 1 if not PIK3CA; otherwise 0
   inputs: PI3K_C1 (inhibits)
- ROCK: level 1 if RHOA; otherwise 0
   inputs: RhoA (activates)
- NEDD4-1: level 1 if PIK3CA; otherwise 0
   inputs: PI3K_C1 (activates)
- 4E-BP1: level 1 if not MTOR; otherwise 0
   inputs: mTor_C1 (inhibits)
- TRAF6: level 1 if AMBRA1; level 1 if AMBRA1 or SQSTM1; otherwise 0
   inputs: AMBRA1 (activates), SQSTM1 (activates)
- TFEB: level 1 if not MTOR and not MAP3K; otherwise 0
   inputs: mTor_C1 (inhibits), ERK_cytosolique (inhibits)
- cMyc: level 1 if not AMBRA1 and not GSK3A and MAP3K; otherwise 0
   inputs: AMBRA1 (inhibits), ERK_cytosolique (activates), GSK-3 (inhibits)
- Mon1_Ccz1_C: level 1 if PI3P; otherwise 0
   inputs: PI3P (activates)
- Atg16L_Atg5_Atg12: level 1 if PI3P; otherwise 0
   inputs: PI3P (activates)
- NFκB: level 1 if not NFKBIA; otherwise 0
   inputs: IκB (inhibits)
- IKBKB: level 1 if TRAF6 or TNF_R_or_DR; otherwise 0
   inputs: TNF_receptor and trail receptor (activates), TRAF6 (activates)
- IκB: level 1 if not IKBKB; otherwise 0
   inputs: IKBKB (inhibits)
- Autop_digestion: level 1 if Atphgo_mat; otherwise 0
   inputs: Autophagosome_maturation (activates)
- pRB: level 1 if p21; level 1 if p21 or CDKN2A; otherwise 0
   inputs: CDKN2A (activates), p21_CDKN1A_waf1 (activates)
- Cell_cycle: level 1 if not pRB; otherwise 0
   inputs: pRB (inhibits)
- Bax: level 1 if not BCL2 and (BID or BCL2L11 or BBC3); otherwise 0
   inputs: BIM (activates), Puma (activates), BID (activates), BCL2 (inhibits)
- Puma: level 1 if (not Atphgo_mat and mRNA_BBC3) or (Atphgo_mat and mRNA_BBC3 and SP1_sustained); otherwise 0
   inputs: Autophagosome_maturation (inhibits), mRNA_BBC3 (activates), SP1_sustained (activates)
- Mitoch permeability: level 1 if BAX and not (PARK2 and Atphgo_mat); otherwise 0
   inputs: Autophagosome_maturation (inhibits), PARKIN (inhibits), Bax (activates)
- Cytochrome C: level 1 if MOMP; otherwise 0
   inputs: Mitoch permeability (activates)
- Caspase 9/APAF1 complexe: level 1 if Cyt_C; otherwise 0
   inputs: Cytochrome C (activates)
- Caspase3/6/7 complexe: level 1 if Caspase9_APAF1_C or CASP8; otherwise 0
   inputs: Caspase 9/APAF1 complexe (activates), Caspase 8 (activates)
- BIM: level 1 if (mRNA_BCL2L11 and not MAPK8 and not Atphgo_mat) or (mRNA_BCL2L11 and CHOP_sustained); otherwise 0
   inputs: CHOP_sustained (activates), mRNA_BCL2L11 (activates), Autophagosome_maturation (inhibits), JNK (inhibits)
- JNK: level 1 if PRKD1 or (Kinesin_1 and JIP) or IRE1; otherwise 0
   inputs: JIP (activates), Kinesin_1 (activates), PKD (activates), IRE1 (activates)
- 14-3-3: level 1 if AKT1; otherwise 0
   inputs: Akt (activates)
- PINK1: level 1 if MOMP; otherwise 0
   inputs: Mitoch permeability (activates)
- PARKIN: level 1 if PINK1; otherwise 0
   inputs: PINK1 (activates)
- Caspase 8: level 1 if TNF_R_or_DR and not FLIP; otherwise 0
   inputs: TNF_receptor and trail receptor (activates), FLIP (inhibits)
- DAPK: level 1 if MAP3K or Ca_cyto; otherwise 0
   inputs: ERK_cytosolique (activates), Ca_cyto (activates)
- ERK_cytosolique: level 1 if O_stress; otherwise 0
   inputs: O_stress (activates)
- PKD: level 1 if DAPK1; otherwise 0
   inputs: DAPK (activates)
- MEK: level 1 if (not PRKA and RAF) or MAP3K; otherwise 0
   inputs: AMPK (activates), ERK_cytosolique (activates), RAF (activates)
- Lysosome production: level 1 if TFEB; otherwise 0
   inputs: TFEB (activates)
- BCL2: level 1 if not KEAP1 and not MAPK8 and mRNA_BCL2; otherwise 0
   inputs: Keap1 (inhibits), JNK (inhibits), mRNA_BCL2 (activates)
- H2O2: level 1 if (not Mito_overcharge and (ROMO1 or (Autophagy_sustained and SQSTM1))) or Mito_overcharge; otherwise 0
   inputs: Mitochondrial_overcharge (activates), ROMO1 (activates), Autophagy_sustained (activates), SQSTM1 (activates)
- MTOR_C2: level 1 if TSC2; otherwise 0
   inputs: TSC2_C (activates)
- BID: level 1 if CASP8; otherwise 0
   inputs: cMyc (activates), Caspase 8 (activates)
- FLIP: level 1 if NFkappaB; otherwise 0
   inputs: NFκB (activates)
- RAS: level 1 if SOS; otherwise 0
   inputs: SOS (activates)
- RAF: level 1 if RAS; otherwise 0
   inputs: RAS (activates)
- SOS: level 1 if GRB2; otherwise 0
   inputs: GRB2 (activates)
- GRB2: level 1 if EGFR; otherwise 0
   inputs: EGFR (activates)
- GAB: level 1 if GRB2; otherwise 0
   inputs: GRB2 (activates)
- EGFR: level 1 if Growth_factor; otherwise 0
   inputs: Growth_factor (activates)
- JIP: level 1 if Tubulin; otherwise 0
   inputs: Tubulin (activates)
- Kinesin_1: level 1 if Tubulin; otherwise 0
   inputs: Tubulin (activates)
- Tubulin: level 1 if AA_Starvation; otherwise 0
   inputs: AA_Starvation (activates)
- WIPI-1: level 1 if PI3P; otherwise 0
   inputs: PI3P (activates)
- SP1: level 1 if mRNA_SP1; otherwise 0
   inputs: mRNA_SP1 (activates)
- mRNA_BBC3: level 1 if SP1 or CHOP_sustained; otherwise 0
   inputs: CHOP_sustained (activates), SP1 (activates)
- ER_stress: level 1 if O_stress or Glucose_starv or AA_Starvation; otherwise 0
   inputs: O_stress (activates), Glucose_starvation (activates), AA_Starvation (activates)
- Ca_cyto: level 1 if ER_stress; otherwise 0
   inputs: ER_stress (activates)
- CAMKKB: level 1 if Ca_cyto; otherwise 0
   inputs: Ca_cyto (activates)
- IRE1: level 1 if ER_stress; otherwise 0
   inputs: ER_stress (activates)
- IP3R: level 1 if ER_stress; otherwise 0
   inputs: ER_stress (activates)
- IP3R in phase with VDAC: level 1 if IP3R; otherwise 0
   inputs: IP3R (activates)
- Mitochondrial_overcharge: level 1 if IP3R_VDAC; otherwise 0
   inputs: IP3R in phase with VDAC (activates)
- mRNA_CHOP: level 1 if ATF4; otherwise 0
   inputs: ATF4 (activates)
- CHOP: level 1 if mRNA_CHOP; otherwise 0
   inputs: mRNA_CHOP (activates)
- mRNA_BCL2: level 1 if not CHOP; otherwise 0
   inputs: CHOP (inhibits)
- mRNA_BCL2L11: level 1 if CHOP or TP53_nuc; otherwise 0
   inputs: p53_nuclear (activates), CHOP (activates)
- CHOP_sustained: level 1 if CHOP; otherwise 0
   inputs: CHOP (activates)
- ROMO1: level 1 if mRNA_ROMO1; otherwise 0
   inputs: mRNA_ROMO1 (activates)
- mRNA_ROMO1: level 1 if not Growth_factor; otherwise 0
   inputs: Growth_factor (inhibits)
- mRNA_ATF4: level 1 if EIF2AK3; otherwise 0
   inputs: PERK (activates)
- ATF4: level 1 if mRNA_ATF4; otherwise 0
   inputs: mRNA_ATF4 (activates)
- mRNA_SP1: level 1 if H2O2; otherwise 0
   inputs: H2O2 (activates)
- SP1_sustained: level 1 if SP1; otherwise 0
   inputs: SP1 (activates)
- CDKN2A: level 1 if ATM; otherwise 0
   inputs: ATM (activates)
- p21_sustained: level 1 if p21; otherwise 0
   inputs: p21_CDKN1A_waf1 (activates)
- Senescence: level 1 if (pRB and p21_sustained) or (pRB and CDKN2A); otherwise 0
   inputs: CDKN2A (activates), pRB (activates), p21_sustained (activates)
- Autophagy: level 1 if Atphgo_form or Atphgo_mat; otherwise 0
   inputs: Autophagosome_maturation (activates), Autophago_synthesis (activates)
- SQSTM1: level 1 if not Autop_digestion; otherwise 0
   inputs: Autop_digestion (inhibits)
- Autophagy_sustained: level 1 if Autophagy; otherwise 0
   inputs: Autophagy (activates)